L-arginine biosynthesis in Neisseria gonorrhoeae

Class: Amino-acid biosynthesis

Sub-pathway: L-ornithine and N-acetyl-L-glutamate from L-glutamate and N(2)-acetyl-L-ornithine (cyclic)
Step 1 of 1: Arginine biosynthesis bifunctional protein ArgJ, gene argJ, UniProt P38434, EC 2.3.1.35, 2.3.1.1
  N(2)-acetyl-L-ornithine + L-glutamate = N-acetyl-L-glutamate + L-ornithine [RHEA:15349]
  L-glutamate + acetyl-CoA = N-acetyl-L-glutamate + CoA + H(+) [RHEA:24292]
  Location: Cytoplasm
  Function: Catalyzes two activities which are involved in the cyclic version of arginine biosynthesis: the synthesis of N-acetylglutamate from glutamate and acetyl-CoA as the acetyl donor, and of ornithine by transacetylation between N(2)-acetylornithine and glutamate.
  Evidence for the pathway: by sequence model

Sub-pathway: N(2)-acetyl-L-ornithine from L-glutamate
Step 1 of 4: Arginine biosynthesis bifunctional protein ArgJ, gene argJ, UniProt P38434, EC 2.3.1.35, 2.3.1.1
  N(2)-acetyl-L-ornithine + L-glutamate = N-acetyl-L-glutamate + L-ornithine [RHEA:15349]
  L-glutamate + acetyl-CoA = N-acetyl-L-glutamate + CoA + H(+) [RHEA:24292]
  Location: Cytoplasm
  Evidence for the pathway: by sequence model

Sub-pathway: carbamoyl phosphate from bicarbonate
Step 1 of 1: Carbamoyl phosphate synthase small chain, gene carA, UniProt Q50983, EC 6.3.5.5
  hydrogencarbonate + L-glutamine + 2 ATP + H2O = carbamoyl phosphate + L-glutamate + 2 ADP + phosphate + 2 H(+) [RHEA:18633]
  L-glutamine + H2O = L-glutamate + NH4(+) [RHEA:15889]
  Evidence for the pathway: by sequence model
Step 1 of 1: Carbamoyl phosphate synthase large chain, gene carB, UniProt Q59599, EC 6.3.4.16, 6.3.5.5
  hydrogencarbonate + L-glutamine + 2 ATP + H2O = carbamoyl phosphate + L-glutamate + 2 ADP + phosphate + 2 H(+) [RHEA:18633]
  hydrogencarbonate + NH4(+) + 2 ATP = carbamoyl phosphate + 2 ADP + phosphate + 2 H(+) [RHEA:18029]
  Cofactors: Mg(2+), Mn(2+)
  Function: Large subunit of the glutamine-dependent carbamoyl phosphate synthetase (CPSase). CPSase catalyzes the formation of carbamoyl phosphate from the ammonia moiety of glutamine, carbonate, and phosphate donated by ATP, constituting the first step of 2 biosynthetic pathways, one leading to arginine and/or urea and the other to pyrimidine nucleotides. The large subunit (synthetase) binds the substrates ammonia (free or transferred from glutamine from the small subunit), hydrogencarbonate and ATP and carries out an ATP-coupled ligase reaction, activating hydrogencarbonate by forming carboxy phosphate which reacts with ammonia to form carbamoyl phosphate.
  Evidence for the pathway: by sequence model

Sub-pathway: L-arginine from L-ornithine and carbamoyl phosphate
Step 1 of 3: Ornithine carbamoyltransferase, gene argF, UniProt P21302, EC 2.1.3.3
  carbamoyl phosphate + L-ornithine = L-citrulline + phosphate + H(+) [RHEA:19513]
  Location: Cytoplasm
